oxalate(in) + sulfate(out) = oxalate(out) + sulfate(in)
Rhea reaction RHEA:72275

Left side:
- oxalate [oxalate(2−)] (inside): CHEBI:30623; formula C2O4, charge -2; SMILES O=C([O-])C(=O)[O-]
- sulfate (outside): CHEBI:16189; formula O4S, charge -2; SMILES O=S(=O)([O-])[O-]
Right side:
- oxalate [oxalate(2−)] (outside): CHEBI:30623; formula C2O4, charge -2; SMILES O=C([O-])C(=O)[O-]
- sulfate (inside): CHEBI:16189; formula O4S, charge -2; SMILES O=S(=O)([O-])[O-]
Reaction SMILES (left to right): O=C([O-])C(=O)[O-].O=S(=O)([O-])[O-]>>O=C([O-])C(=O)[O-].O=S(=O)([O-])[O-]
Status: approved, transport across a membrane, chemically balanced.
Specific form of: a dicarboxylate(in) + sulfate(out) = a dicarboxylate(out) + sulfate(in) (RHEA:76595)

Enzymes curated in Swiss-Prot (20 proteins, 10 organisms):
- Homo sapiens (Human): SLC25A14, Brain mitochondrial carrier protein 1 (O95258; experimental; PMID:31356773); SLC26A2, Sulfate transporter (P50443; experimental; PMID:20219950); SLC25A30, Kidney mitochondrial carrier protein 1 (Q5SVS4; experimental; PMID:31356773); SLC26A6, Solute carrier family 26 member 6 (Q9BXS9; by similarity); SLC26A1, Sulfate anion transporter 1 (Q9H2B4; experimental; PMID:12713736, PMID:27125215)
- Mus musculus (Mouse): Slc26a1, Sulfate anion transporter 1 (P58735; experimental; PMID:12217875, PMID:12590734, PMID:20160351); Slc26a2, Sulfate transporter (Q62273; experimental; PMID:20219950); Slc26a6, Solute carrier family 26 member 6 (Q8CIW6; experimental; PMID:12119287); Slc25a30, Kidney mitochondrial carrier protein 1 (Q9CR58; by similarity); Slc25a14, Brain mitochondrial carrier protein 1 (Q9Z2B2; by similarity)
- Rattus norvegicus (Rat): Slc26a2, Sulfate transporter (O70531; by similarity); Slc26a1, Sulfate anion transporter 1 (P45380; experimental; PMID:19369292, PMID:21093948, PMID:3661708, PMID:9689008); Slc25a30, Kidney mitochondrial carrier protein 1 (Q5PQM9; by similarity)
- Bos taurus (Bovine): SLC26A2, Sulfate transporter (Q9BEG8; by similarity)
- Bubalus bubalis (Domestic water buffalo): SLC26A2, Sulfate transporter (Q69DJ1; by similarity)
- Equus caballus (Horse): SLC26A2, Sulfate transporter (Q65AC2; by similarity)
- Macaca fascicularis (Crab-eating macaque) (Cynomolgus monkey): SLC25A30, Kidney mitochondrial carrier protein 1 (Q8HXE3; by similarity)
- Ovis aries (Sheep): SLC26A2, Sulfate transporter (Q9GJY3; by similarity)
- Xenopus laevis (African clawed frog): slc25a30, Kidney mitochondrial carrier protein 1 (Q6GQ22; by similarity)
- Xenopus tropicalis (Western clawed frog) (Silurana tropicalis): slc25a30, Kidney mitochondrial carrier protein 1 (Q5XGI1; by similarity)

Literature: PMID:3384817, PMID:12119287, PMID:31356773, PMID:19369292, PMID:20219950
